# Collection of Reactions without pathways (PW001891)

Organism: Escherichia coli K-12 MG1655
Source: ECMDB

## Proteins
2,4-dienoyl-CoA reductase [NADPH] (fadH, b3081, P42593); 2-dehydro-3-deoxy-D-gluconate 5-dehydrogenase (kduD, b2842, P37769); 2-keto-4-pentenoate hydratase (mhpD, b0350, P77608); 4-deoxy-L-threo-5-hexosulose-uronate ketol-isomerase (kduI, b2843, Q46938); Alcohol dehydrogenase, propanol-preferring (adhP, b1478, P39451); Aldehyde-alcohol dehydrogenase (adhE, b1241, P0A9Q7); Alpha-ketoglutarate-dependent dioxygenase AlkB (alkB, b2212, P05050); Aspartate aminotransferase (aspC, b0928, P00509); CTP pyrophosphohydrolase (nudG, b1759, P77788); Cytochrome c-type protein torC (torC, b0996, P33226); D-phenylhydantoinase (hyuA, b2873, Q46806); Glycerol dehydrogenase (gldA, b3945, P0A9S5); High-affinity zinc uptake system membrane protein znuB (znuB, b1859, P39832); High-affinity zinc uptake system protein znuA (znuA, b1857, P39172); Multiple antibiotic resistance protein MarR (marR, b1530, P27245); Periplasmic AppA protein (appA, b0980, P07102); Protein maoC (maoC, b1387, P77455); Putative carboxymethylenebutenolidase (ysgA, b3830, P56262); Putative mannosyl-3-phosphoglycerate phosphatase (yedP, b1955, P76329); Putrescine aminotransferase (patA, b3073, P42588); S-(hydroxymethyl)glutathione dehydrogenase (frmA, b0356, P25437); Trimethylamine-N-oxide reductase 1 (torA, b0997, P33225); UPF0244 protein yjjX (yjjX, b4394, P39411); Zinc import ATP-binding protein ZnuC (znuC, b1858, P0A9X1); predicted Fe-containing alcohol dehydrogenase, Pfam00465 family (yiaY, b3589, P37686)

## Metabolites
(2-Naphthyl)methanol; (2E)-Decenoyl-CoA; (4S)-4,6-Dihydroxy-2,5-dioxohexanoate; 1-Amino-2-propanol; 1-Ethyladenine; 1-Myo-inositol 1,2,3,4,5-pentakisphosphate; 1-Pyrroline; 2(alpha-D-Mannosyl)-D-glycerate; 2-(alpha-D-Mannosyl)-3-phosphoglycerate; 2-Deoxygluconate; 2-Hydroxy-cis-hex-2,4-dienoate; 2-Hydroxydeoxyadenosine 5'-triphosphate; 2-Maleylacetate; 2-Naphthaldehyde; 2-Oxepin-2(3H)-ylideneacetyl-CoA; 3-Dehydro-2-deoxy-D-gluconate; 3-Oxo-5,6-dehydrosuberyl-CoA semialdehyde; 3-Sulfopyruvic acid; 4,5-Dihydro-4-hydroxy-5-S-glutathionyl-benzo[a]pyrene; 4-Hydroxy-2-oxohexanoic acid; 5-Dehydro-4-deoxy-D-glucuronate; ADP; Acetaldehyde; Adenine; Adenosine triphosphate; Aminoacetone; Carbon dioxide; Cysteic acid; Hydrogen ion; Iron; L-Glutamate; Myo-inositol hexakisphosphate; NAD; NADH; NADP; NADPH; Oxoglutaric acid; Oxygen; Phenylhydantoin; Phosphate; Putrescine; Salicylic acid; Succinic acid; Trimethylamine; Trimethylamine N-Oxide; Water; XDP; Xanthosine 5-triphosphate; Zinc

## Reactions of these enzymes among the pathway's metabolites
1. 2-Deoxygluconate + NAD => 3-Dehydro-2-deoxy-D-gluconate + NADH + Hydrogen Ion; enzyme: 2-dehydro-3-deoxy-D-gluconate 5-dehydrogenase (kduD)
2. 2-Hydroxy-cis-hex-2,4-dienoate + Water <=> 4-Hydroxy-2-oxohexanoic acid; enzyme: 2-keto-4-pentenoate hydratase (mhpD)
3. 5-Dehydro-4-deoxy-D-glucuronate <=> (4S)-4,6-Dihydroxy-2,5-dioxohexanoate; enzyme: 4-deoxy-L-threo-5-hexosulose-uronate ketol-isomerase (kduI)
4. (2-Naphthyl)methanol + NAD => 2-Naphthaldehyde + Hydrogen Ion + NADH; enzyme: Alcohol dehydrogenase, propanol-preferring (adhP), Aldehyde-alcohol dehydrogenase (adhE), S-(hydroxymethyl)glutathione dehydrogenase (frmA), predicted Fe-containing alcohol dehydrogenase, Pfam00465 family (yiaY)
5. 1-Ethyladenine + Oxoglutaric acid + Oxygen => Adenine + Carbon dioxide + Acetaldehyde + Succinic acid; enzyme: Alpha-ketoglutarate-dependent dioxygenase AlkB (alkB)
6. Trimethylamine N-oxide + NADH + 2 Hydrogen Ion => Trimethylamine + NAD + Water; enzyme: Cytochrome c-type protein torC (torC), Trimethylamine-N-oxide reductase 1 (torA)
7. Myo-inositol hexakisphosphate + Water => 1-Myo-inositol 1,2,3,4,5-pentakisphosphate + Phosphate; enzyme: Periplasmic AppA protein (appA)
8. 2-Oxepin-2(3H)-ylideneacetyl-CoA + Water <=> 3-Oxo-5,6-dehydrosuberyl-CoA semialdehyde; enzyme: Protein maoC (maoC)
9. Xanthosine 5-triphosphate + Water => XDP + Phosphate + Hydrogen Ion; enzyme: UPF0244 protein yjjX (yjjX)